Curated chemical-gene interactions, Comparative Toxicogenomics Database
Organism: Mus musculus

The compound results in increased expression of mRNA:
- Gata2, Gata3, Hmox1, Pdk4, Ppard, Ucp2 (PMID 37511356)
- Cyp1a1, Cyp2b10, Cyp2b9 (PMID 22342832)
- Il10, Il2, Il4 (PMID 21867779)
- Fabp4, Hgf (PMID 29408570)
- Cd36 (PMID 28038998)

The compound results in decreased expression of protein:
- Il1b, Il6, Mmp13, Mmp3, Nos2, Ptgs2, Tnf (PMID 40010574)
- Cebpa, Pparg (PMID 37511356)

The compound results in increased expression of protein:
- Hgf, Pten (PMID 29408570)
- Hmox1, Ppard (PMID 37511356)
- Atf3 (PMID 40010574)
- Cd36 (PMID 28038998)

The compound results in decreased expression of mRNA:
- Cyp2e1, Cyp3a11, Cyp4a10, Cyp4a14 (PMID 22342832)
- Cebpa, Pparg (PMID 37511356)

The compound affects the phosphorylation of protein:
- Cebpb (PMID 28038998)

The compound results in increased activity of protein:
- Ppard (PMID 37511356)

The compound results in increased phosphorylation of protein:
- Prkaa1 (PMID 28298333)

Interactions in context:
- the compound inhibits the reaction [Ethanol results in decreased expression of ACADM mRNA] (PMID 25455889)
- the compound inhibits the reaction [Ethanol results in decreased expression of ACOX1 mRNA] (PMID 25455889)
- the compound inhibits the reaction [Particulate Matter results in increased expression of ACTA2 mRNA] (PMID 37839514)
- the compound inhibits the reaction [Clozapine results in increased expression of ADIPOQ mRNA] (PMID 20564506)
- the compound inhibits the reaction [Risperidone results in increased expression of ADIPOQ mRNA] (PMID 20564506)
- the compound inhibits the reaction [Dexamethasone results in decreased expression of AKT2 mRNA] (PMID 20462044)
- the compound promotes the reaction [[Water deficiency co-treated with NG-Nitroarginine Methyl Ester co-treated with Indomethacin co-treated with Iohexol] results in increased expression of BECN1 protein] (PMID 38705399)
- the compound promotes the reaction [[Water deficiency co-treated with NG-Nitroarginine Methyl Ester co-treated with Indomethacin co-treated with Iohexol] results in increased expression of BNIP3 protein] (PMID 38705399)
- the compound inhibits the reaction [[Water deficiency co-treated with NG-Nitroarginine Methyl Ester co-treated with Indomethacin co-treated with Iohexol] results in increased expression of and results in increased cleavage of CASP1 protein] (PMID 38705399)
- the compound inhibits the reaction [[Water deficiency co-treated with NG-Nitroarginine Methyl Ester co-treated with Indomethacin co-treated with Iohexol] results in increased expression of CASP1 mRNA] (PMID 38705399)
- the compound inhibits the reaction [Particulate Matter results in increased expression of CASP3 protein] (PMID 37839514)
- the compound inhibits the reaction [Particulate Matter results in increased expression of CASP9 protein] (PMID 37839514)
- the compound inhibits the reaction [[Lipopolysaccharides co-treated with Galactosamine] results in decreased expression of CAT protein] (PMID 35691465)
- the compound inhibits the reaction [Particulate Matter results in decreased expression of CAT protein] (PMID 37839514)
- the compound inhibits the reaction [[Lipopolysaccharides co-treated with Galactosamine] results in increased expression of CCL2 protein] (PMID 35691465)
- the compound inhibits the reaction [[Water deficiency co-treated with NG-Nitroarginine Methyl Ester co-treated with Indomethacin co-treated with Iohexol] results in increased expression of CCL2 mRNA] (PMID 38705399)
- the compound inhibits the reaction [Particulate Matter results in decreased expression of CDH1 mRNA] (PMID 37839514)
- the compound inhibits the reaction [Clozapine results in increased expression of CEBPA mRNA] (PMID 20564506)
- the compound inhibits the reaction [Clozapine results in increased expression of CEBPA protein] (PMID 20564506)
- the compound inhibits the reaction [Risperidone results in increased expression of CEBPA mRNA] (PMID 20564506)
- the compound inhibits the reaction [Risperidone results in increased expression of CEBPA protein] (PMID 20564506)
- the compound inhibits the reaction [Particulate Matter results in increased expression of COL1A1 mRNA] (PMID 37839514)
- the compound inhibits the reaction [Particulate Matter results in increased expression of COL3A1 mRNA] (PMID 37839514)
- the compound inhibits the reaction [Ethanol results in decreased expression of CPT1A mRNA] (PMID 25455889)
- the compound inhibits the reaction [[Water deficiency co-treated with NG-Nitroarginine Methyl Ester co-treated with Indomethacin co-treated with Iohexol] results in increased expression of CST3 protein] (PMID 38705399)
- the compound inhibits the reaction [Dexamethasone results in increased expression of CYP17A1 mRNA] (PMID 20462044)
- the compound inhibits the reaction [beta-Naphthoflavone results in increased expression of CYP1A1 mRNA] (PMID 22342832)
- the compound inhibits the reaction [beta-Naphthoflavone results in increased expression of CYP1A2 mRNA] (PMID 22342832)
- the compound inhibits the reaction [Streptozocin results in increased expression of CYP2B10 mRNA] (PMID 22342832)
- the compound promotes the reaction [Phenobarbital results in increased expression of CYP2B10 mRNA] (PMID 22342832)
- the compound promotes the reaction [Phenobarbital results in increased expression of CYP2B9 mRNA] (PMID 22342832)
- the compound promotes the reaction [Streptozocin results in increased expression of CYP2B9 mRNA] (PMID 22342832)
- the compound inhibits the reaction [Ethanol results in increased expression of CYP2E1 protein] (PMID 25455889)
- the compound inhibits the reaction [Isoniazid results in increased expression of CYP2E1 mRNA] (PMID 22342832)
- the compound inhibits the reaction [Dexamethasone results in increased expression of CYP3A11 mRNA] (PMID 22342832)
- the compound inhibits the reaction [Streptozocin results in increased expression of CYP3A11 mRNA] (PMID 22342832)
- the compound inhibits the reaction [Clofibrate results in increased expression of CYP4A10 mRNA] (PMID 22342832)
- the compound inhibits the reaction [Streptozocin results in increased expression of CYP4A10 mRNA] (PMID 22342832)
- the compound inhibits the reaction [Clofibrate results in increased expression of CYP4A14 mRNA] (PMID 22342832)
- the compound inhibits the reaction [Streptozocin results in increased expression of CYP4A14 mRNA] (PMID 22342832)
- the compound inhibits the reaction [Risperidone results in increased expression of FAS mRNA] (PMID 20564506)
- [Clozapine co-treated with the compound] results in decreased expression of FAS mRNA (PMID 20564506)
- the compound inhibits the reaction [Particulate Matter results in increased expression of FN1 mRNA] (PMID 37839514)
- the compound inhibits the reaction [Ethanol results in increased activity of GPT protein] (PMID 25455889)
- the compound inhibits the reaction [Dexamethasone results in decreased expression of GSK3B mRNA] (PMID 20462044)
- the compound inhibits the reaction [Bleomycin results in decreased expression of HGF mRNA] (PMID 29408570)
- the compound inhibits the reaction [[Water deficiency co-treated with NG-Nitroarginine Methyl Ester co-treated with Indomethacin co-treated with Iohexol] results in increased expression of HMGB1 protein] (PMID 38705399)
- the compound inhibits the reaction [Particulate Matter results in decreased expression of HMOX1 protein] (PMID 37839514)
- the compound inhibits the reaction [Ethanol results in decreased expression of HNF4 protein] (PMID 25455889)
- the compound inhibits the reaction [[Dextran Sulfate co-treated with azomethane] results in increased expression of IGF2BP3 protein] (PMID 36822301)
- the compound affects the reaction [Lipopolysaccharides affects the expression of IL10 mRNA] (PMID 21867779)
- the compound inhibits the reaction [[Lipopolysaccharides co-treated with Galactosamine] results in increased expression of IL1B mRNA] (PMID 35691465)
- the compound inhibits the reaction [[Lipopolysaccharides co-treated with Galactosamine] results in increased expression of IL1B protein] (PMID 35691465)
- the compound inhibits the reaction [Particulate Matter results in increased expression of IL1B protein] (PMID 37839514)
- the compound inhibits the reaction [[Water deficiency co-treated with NG-Nitroarginine Methyl Ester co-treated with Indomethacin co-treated with Iohexol] results in increased expression of IL1B mRNA] (PMID 38705399)
- the compound inhibits the reaction [[Water deficiency co-treated with NG-Nitroarginine Methyl Ester co-treated with Indomethacin co-treated with Iohexol] results in increased expression of IL1B protein] (PMID 38705399)
- the compound inhibits the reaction [[lipopolysaccharide, Escherichia coli O111 B4 co-treated with TNF protein] results in increased expression of IL23A mRNA] (PMID 30240693)
- the compound inhibits the reaction [[lipopolysaccharide, Escherichia coli O111 B4 co-treated with TNF protein] results in increased secretion of IL23A protein] (PMID 30240693)
- the compound inhibits the reaction [Lipopolysaccharides results in decreased expression of IL4 mRNA] (PMID 21867779)
- the compound inhibits the reaction [[lipopolysaccharide, Escherichia coli O111 B4 co-treated with TNF protein] results in increased expression of IL6 mRNA] (PMID 30240693)
- the compound inhibits the reaction [[lipopolysaccharide, Escherichia coli O111 B4 co-treated with TNF protein] results in increased secretion of IL6 protein] (PMID 30240693)
- the compound inhibits the reaction [[Lipopolysaccharides co-treated with Galactosamine] results in increased expression of IL6 mRNA] (PMID 35691465)
- the compound inhibits the reaction [[Lipopolysaccharides co-treated with Galactosamine] results in increased expression of IL6 protein] (PMID 35691465)
- the compound inhibits the reaction [Particulate Matter results in increased expression of IL6 protein] (PMID 37839514)
- the compound inhibits the reaction [[Water deficiency co-treated with NG-Nitroarginine Methyl Ester co-treated with Indomethacin co-treated with Iohexol] results in increased expression of IL6 mRNA] (PMID 38705399)
- the compound inhibits the reaction [Clozapine results in increased expression of LDLR mRNA] (PMID 20564506)
- the compound inhibits the reaction [Risperidone results in increased expression of LDLR mRNA] (PMID 20564506)
- the compound inhibits the reaction [[lipopolysaccharide, Escherichia coli O111 B4 co-treated with TNF protein] results in decreased expression of and results in increased phosphorylation of MAP3K5 protein] (PMID 30240693)
- the compound inhibits the reaction [Dexamethasone results in decreased expression of MAPK3 mRNA] (PMID 20462044)
- the compound inhibits the reaction [Dexamethasone results in increased expression of MCM2 mRNA] (PMID 20462044)
- the compound inhibits the reaction [Lipopolysaccharides results in increased expression of MPO protein] (PMID 21963898)
- the compound inhibits the reaction [Ethanol results in decreased expression of MTTP protein] (PMID 25455889)
- the compound inhibits the reaction [Particulate Matter results in decreased expression of NFE2L2 protein] (PMID 37839514)
- the compound inhibits the reaction [Lipopolysaccharides results in increased phosphorylation of NFKBIA protein] (PMID 21963898)
- the compound inhibits the reaction [[Water deficiency co-treated with NG-Nitroarginine Methyl Ester co-treated with Indomethacin co-treated with Iohexol] results in increased expression of NLRP3 mRNA] (PMID 38705399)
- the compound inhibits the reaction [[Water deficiency co-treated with NG-Nitroarginine Methyl Ester co-treated with Indomethacin co-treated with Iohexol] results in increased expression of NLRP3 protein] (PMID 38705399)
- the compound inhibits the reaction [Carbon Tetrachloride results in increased expression of NOS2 protein] (PMID 21095217)
- the compound inhibits the reaction [Ethanol results in decreased expression of PPARA mRNA] (PMID 25455889)
- the compound inhibits the reaction [Clozapine results in increased expression of PPARG mRNA] (PMID 20564506)
- the compound inhibits the reaction [Clozapine results in increased expression of PPARG protein] (PMID 20564506)
- the compound inhibits the reaction [Particulate Matter results in decreased expression of PPARG mRNA] (PMID 37839514)
- the compound inhibits the reaction [Risperidone results in increased expression of PPARG mRNA] (PMID 20564506)
- the compound inhibits the reaction [Risperidone results in increased expression of PPARG protein] (PMID 20564506)
- the compound inhibits the reaction [Ethanol results in decreased expression of PPARGC1A mRNA] (PMID 25455889)
- ((3Z)-N-(3-chlorophenyl)-3-((3,5-dimethyl-4-((4-methylpiperazin-1-yl)carbonyl)-1H-pyrrol-2-yl)methylene)-N-methyl-2-oxo-2,3-dihydro-1H-indole-5-sulfonamide) inhibits the reaction [the compound inhibits the reaction [Bleomycin results in decreased expression of PTEN mRNA]] (PMID 29408570)
- the compound inhibits the reaction [Bleomycin results in decreased expression of PTEN mRNA] (PMID 29408570)
- the compound inhibits the reaction [Bleomycin results in decreased expression of PTEN protein] (PMID 29408570)
- the compound inhibits the reaction [Carbon Tetrachloride results in increased expression of PTGS2 protein] (PMID 21095217)
- the compound inhibits the reaction [[Water deficiency co-treated with NG-Nitroarginine Methyl Ester co-treated with Indomethacin co-treated with Iohexol] results in increased expression of PYCARD mRNA] (PMID 38705399)
- the compound inhibits the reaction [Particulate Matter results in decreased expression of SOCS3 mRNA] (PMID 37839514)
- the compound inhibits the reaction [Particulate Matter results in decreased expression of SOCS3 protein] (PMID 37839514)
- the compound inhibits the reaction [Carbon Tetrachloride results in decreased activity of SOD1 protein] (PMID 21095217)
- the compound inhibits the reaction [Particulate Matter results in decreased expression of SOD1 protein] (PMID 37839514)
- the compound inhibits the reaction [Streptozocin affects the expression of SOD1 mRNA] (PMID 22775417)
- the compound inhibits the reaction [Streptozocin affects the expression of SOD2 mRNA] (PMID 22775417)
- [the compound co-treated with Water deficiency co-treated with NG-Nitroarginine Methyl Ester co-treated with Indomethacin co-treated with Iohexol] results in increased expression of SQSTM1 protein (PMID 38705399)
- the compound inhibits the reaction [Clozapine results in increased expression of SREBF1 mRNA] (PMID 20564506)
- the compound inhibits the reaction [Clozapine results in increased expression of SREBF1 protein] (PMID 20564506)
- the compound inhibits the reaction [Risperidone results in increased expression of SREBF1 mRNA] (PMID 20564506)
- the compound inhibits the reaction [Risperidone results in increased expression of SREBF1 protein] (PMID 20564506)
- the compound inhibits the reaction [Particulate Matter results in increased expression of STAT3 mRNA] (PMID 37839514)
- the compound inhibits the reaction [Particulate Matter results in increased expression of TGFB1 mRNA] (PMID 37839514)
- the compound inhibits the reaction [[lipopolysaccharide, Escherichia coli O111 B4 co-treated with TNF protein] results in increased expression of TLR4 mRNA] (PMID 30240693)
- the compound inhibits the reaction [[lipopolysaccharide, Escherichia coli O111 B4 co-treated with TNF protein] results in increased secretion of TLR4 protein] (PMID 30240693)
- the compound inhibits the reaction [Lipopolysaccharides results in increased expression of TLR4 mRNA] (PMID 21963898)
- the compound inhibits the reaction [Benzo(a)pyrene results in increased expression of TNF mRNA] (PMID 28533128)
- the compound inhibits the reaction [Carbon Tetrachloride results in increased expression of TNF protein] (PMID 21095217)
- the compound inhibits the reaction [Dietary Fats results in increased secretion of TNF protein] (PMID 37511356)
- the compound inhibits the reaction [[lipopolysaccharide, Escherichia coli O111 B4 co-treated with TNF protein] results in increased expression of TRAF2 mRNA] (PMID 30240693)
- the compound inhibits the reaction [[lipopolysaccharide, Escherichia coli O111 B4 co-treated with TNF protein] results in increased secretion of TRAF2 protein] (PMID 30240693)
- the compound inhibits the reaction [[Lipopolysaccharides co-treated with Galactosamine] results in increased expression of TNF mRNA] (PMID 35691465)
- the compound inhibits the reaction [[Lipopolysaccharides co-treated with Galactosamine] results in increased expression of TNF protein] (PMID 35691465)
- the compound inhibits the reaction [Lipopolysaccharides results in increased expression of TNF mRNA] (PMID 21867779)
- the compound inhibits the reaction [Particulate Matter results in increased expression of TNF protein] (PMID 37839514)
- the compound inhibits the reaction [[Water deficiency co-treated with NG-Nitroarginine Methyl Ester co-treated with Indomethacin co-treated with Iohexol] results in increased expression of TNF mRNA] (PMID 38705399)
- the compound inhibits the reaction [Benzo(a)pyrene results in increased expression of UCP2 mRNA] (PMID 28533128)

Effects on cell and tissue processes:
- the compound inhibits the reaction [[Particulate Matter affects 4-hydroxyproline metabolic process] which results in increased abundance of Hydroxyproline], in Blood (PMID 37839514)
- the compound inhibits the reaction [Clozapine results in increased adipose tissue development], in 3T3-L1 Cells (PMID 20564506)
- the compound inhibits the reaction [Risperidone results in increased adipose tissue development], in 3T3-L1 Cells (PMID 20564506)
- the compound results in increased AMP-activated protein kinase activity, in Liver (PMID 28038998)
- the compound results in increased AMP-activated protein kinase activity, in Hepatocytes, Cells, Cultured (PMID 28038998)
- the compound inhibits the reaction [Ethanol results in increased apoptotic process], in Liver (PMID 25455889)
- the compound promotes the reaction [[Water deficiency co-treated with NG-Nitroarginine Methyl Ester co-treated with Indomethacin co-treated with Iohexol] results in increased autophagosome], in Kidney (PMID 38705399)
- the compound results in decreased carnitine transmembrane transport, in Muscle, Skeletal, Myoblasts, Cell Line (PMID 28298333)
- [the compound results in decreased carnitine transmembrane transport] which results in decreased uptake of Carnitine, in Muscle, Skeletal, Myoblasts, Cell Line (PMID 28298333)
- the compound results in decreased cholesterol homeostasis, in Serum (PMID 28038998)
- [the compound results in decreased cholesterol homeostasis] which results in increased abundance of Cholesterol, in Serum (PMID 28038998)
- the compound inhibits the reaction [Particulate Matter results in increased collagen fibril organization], in Lung (PMID 37839514)
- the compound inhibits the reaction [[[Water deficiency co-treated with NG-Nitroarginine Methyl Ester co-treated with Indomethacin co-treated with Iohexol] affects creatinine metabolic process] which results in increased abundance of Creatine], in Urine (PMID 38705399)
- the compound inhibits the reaction [[Lipopolysaccharides co-treated with Galactosamine] results in decreased cytoplasmic sequestering of NF-kappaB], in Liver (PMID 35691465)
- the compound inhibits the reaction [Ethanol results in increased detection of oxidative stress], in Liver (PMID 25455889)
- the compound inhibits the reaction [[Particulate Matter results in increased detection of oxidative stress] which results in decreased abundance of Glutathione], in Lung (PMID 37839514)
- the compound inhibits the reaction [[Particulate Matter results in increased detection of oxidative stress] which results in increased abundance of Malondialdehyde], in Lung (PMID 37839514)
- the compound inhibits the reaction [Ethanol results in decreased glutathione biosynthetic process], in Liver, Mitochondria (PMID 25455889)
- the compound inhibits the reaction [Streptozocin affects glutathione biosynthetic process] (PMID 22775417)
- the compound inhibits the reaction [[Lipopolysaccharides co-treated with Galactosamine] results in increased glutathione metabolic process], in Liver (PMID 35691465)
- the compound inhibits the reaction [[[Lipopolysaccharides co-treated with Galactosamine] results in increased glutathione metabolic process] which results in decreased abundance of Glutathione], in Liver (PMID 35691465)
- the compound inhibits the reaction [[[Water deficiency co-treated with NG-Nitroarginine Methyl Ester co-treated with Indomethacin co-treated with Iohexol] affects glutathione metabolic process] which results in decreased abundance of Glutathione], in Kidney Cortex (PMID 38705399)
- the compound inhibits the reaction [[Particulate Matter results in increased inflammatory response] which affects leukocyte homeostasis], in Blood (PMID 37839514)
- the compound inhibits the reaction [[Particulate Matter results in increased inflammatory response] which affects lymphocyte homeostasis], in Blood (PMID 37839514)
- the compound inhibits the reaction [Particulate Matter results in increased lactate dehydrogenase activity], in Blood (PMID 37839514)
- the compound inhibits the reaction [Particulate Matter results in increased leukocyte migration involved in inflammatory response], in Lung (PMID 37839514)
- the compound inhibits the reaction [Ethanol results in increased lipid catabolic process], in Liver (PMID 25455889)
- the compound inhibits the reaction [[1-Methyl-3-isobutylxanthine co-treated with Dexamethasone co-treated with Insulin] results in increased lipid import into cell], in Adipocytes, Cell Line (PMID 37511356)
- the compound results in decreased lipid import into cell, in Adipocytes, Cell Line (PMID 37511356)
- the compound inhibits the reaction [[Lipopolysaccharides co-treated with Galactosamine] results in increased lipid oxidation], in Liver (PMID 35691465)
- the compound inhibits the reaction [[[Lipopolysaccharides co-treated with Galactosamine] results in increased lipid oxidation] which results in increased abundance of Malondialdehyde], in Liver (PMID 35691465)
- the compound inhibits the reaction [[[Water deficiency co-treated with NG-Nitroarginine Methyl Ester co-treated with Indomethacin co-treated with Iohexol] results in increased lipid oxidation] which results in increased abundance of Malondialdehyde], in Kidney Cortex (PMID 38705399)
- the compound results in increased long-chain fatty acid import into cell, in Hepatocytes, Cells, Cultured (PMID 28038998)
- sulfo-N-succinimidyl oleate inhibits the reaction [the compound results in increased long-chain fatty acid import into cell], in Hepatocytes, Cells, Cultured (PMID 28038998)
- [2-chloro-5-nitrobenzanilide results in increased negative regulation of response to drug] which results in decreased susceptibility to the compound, in Lung (PMID 29408570)
- [((3Z)-N-(3-chlorophenyl)-3-((3,5-dimethyl-4-((4-methylpiperazin-1-yl)carbonyl)-1H-pyrrol-2-yl)methylene)-N-methyl-2-oxo-2,3-dihydro-1H-indole-5-sulfonamide) results in increased negative regulation of response to drug] which results in decreased susceptibility to the compound, in Lung (PMID 29408570)
- the compound results in increased negative regulation of response to drug, in Lung (PMID 29408570)
- [the compound results in increased negative regulation of response to drug] which results in decreased susceptibility to Bleomycin, in Lung (PMID 29408570)
- the compound inhibits the reaction [[Lipopolysaccharides co-treated with Galactosamine] results in increased negative regulation of superoxide dismutase activity], in Liver (PMID 35691465)
- 2-chloro-5-nitrobenzanilide inhibits the reaction [the compound inhibits the reaction [Bleomycin results in increased positive regulation of collagen biosynthetic process]], in Lung (PMID 29408570)
- the compound inhibits the reaction [Bleomycin results in increased positive regulation of collagen biosynthetic process], in Lung (PMID 29408570)
- the compound inhibits the reaction [[Dietary Fats results in increased positive regulation of detection of glucose] which results in increased abundance of Blood Glucose], in Blood (PMID 37511356)
- the compound results in increased positive regulation of ERK1 and ERK2 cascade, in Liver (PMID 28038998)
- the compound inhibits the reaction [Dietary Fats results in increased positive regulation of inflammatory response], in Blood (PMID 37511356)
- the compound inhibits the reaction [Dietary Fats results in increased positive regulation of lipid storage], in Liver, Adipose Tissue (PMID 37511356)
- the compound results in increased positive regulation of lipid storage, in Hepatocytes, Cells, Cultured (PMID 28038998)
- sulfo-N-succinimidyl oleate inhibits the reaction [the compound results in increased positive regulation of lipid storage], in Hepatocytes, Cells, Cultured (PMID 28038998)
- the compound inhibits the reaction [[Lipopolysaccharides co-treated with Galactosamine] results in increased positive regulation of protein localization to nucleus], in Liver (PMID 35691465)
- the compound inhibits the reaction [[[Lipopolysaccharides co-treated with Galactosamine] results in increased positive regulation of protein localization to nucleus] which affects the localization of RELA protein], in Liver (PMID 35691465)
- the compound results in increased positive regulation of protein serine/threonine kinase activity, in Liver (PMID 28038998)
- the compound results in increased positive regulation of protein serine/threonine kinase activity, in Hepatocytes, Cells, Cultured (PMID 28038998)
- the compound inhibits the reaction [Dietary Fats results in increased positive regulation of reactive oxygen species biosynthetic process], in Blood (PMID 37511356)
- the compound inhibits the reaction [[Dietary Fats results in increased positive regulation of sequestering of triglyceride] which results in increased abundance of Triglycerides], in Blood (PMID 37511356)
- CD36 protein promotes the reaction [the compound results in increased positive regulation of sequestering of triglyceride], in Liver (PMID 28038998)
- the compound inhibits the reaction [Benzo(a)pyrene results in increased reactive oxygen species biosynthetic process], in Fibroblasts, Cell Line, Transformed (PMID 28533128)
- the compound inhibits the reaction [Benzo(a)pyrene results in increased superoxide anion generation], in Fibroblasts, Cell Line, Transformed, Mitochondria (PMID 28533128)
- [the compound co-treated with Water deficiency co-treated with NG-Nitroarginine Methyl Ester co-treated with Indomethacin co-treated with Iohexol] results in increased superoxide dismutase activity, in Kidney Cortex (PMID 38705399)
- the compound results in increased xenobiotic detoxification by transmembrane export across the plasma membrane, in Melanocytes, Cell Line, Tumor (PMID 20410605)
- [the compound results in increased xenobiotic detoxification by transmembrane export across the plasma membrane] which results in increased export of Fluorescent Dyes, in Melanocytes, Cell Line, Tumor (PMID 20410605)

Compound: Berberine (MeSH D001599)
